Reaction: NADH + H(+) + dihydroxyacetone phosphate = sn-glycerol 3-phosphate + NAD(+)
Mass and charge balanced.
Compounds:
- NADH (MNXM10; chebi:57945), C21H27N7O14P2, charge -2, SMILES NC(=O)C1=CN([C@@H]2O[C@H](COP(=O)([O-])OP(=O)([O-])OC[C@H]3O[C@@H](N4C=NC5=C4N=CN=C5N)[C@H](O)[C@@H]3O)[C@@H](O)[C@H]2O)C=CC1
- H(+) (MNXM1; mnx:PROTON), H, charge 1, SMILES [H+]
- dihydroxyacetone phosphate (MNXM77; chebi:57642), C3H5O6P, charge -2, SMILES O=C(CO)COP(=O)([O-])[O-]
- sn-glycerol 3-phosphate (MNXM66; chebi:57597), C3H7O6P, charge -2, SMILES O=P([O-])([O-])OC[C@H](O)CO
- NAD(+) (MNXM8; chebi:57540), C21H26N7O14P2, charge -1, SMILES NC(=O)C1=CC=C[N+]([C@@H]2O[C@H](COP(=O)([O-])OP(=O)([O-])OC[C@H]3O[C@@H](N4C=NC5=C4N=CN=C5N)[C@H](O)[C@@H]3O)[C@@H](O)[C@H]2O)=C1

The same reaction in each source database:
- BiGG: Glycerol 3-phosphate + Nicotinamide adenine dinucleotide = Dihydroxyacetone phosphate + H+ + Nicotinamide adenine dinucleotide - reduced
- BiGG: H+ + Nicotinamide adenine dinucleotide - reduced + Dihydroxyacetone phosphate = Nicotinamide adenine dinucleotide + Glycerol 3-phosphate
- KEGG: sn-Glycerol 3-phosphate + NAD+ <=> Glycerone phosphate + NADH + H+
- MetaCyc: sn-glycerol 3-phosphate + NAD+ <= glycerone phosphate + NADH + H+
- Rhea: sn-glycerol 3-phosphate + NAD(+) = dihydroxyacetone phosphate + NADH + H(+)
- SABIO-RK: NAD+ + sn-Glycerol 3-phosphate = Glycerone phosphate + NADH + H+
- ModelSEED: NAD + Glycerol-3-phosphate = NADH + H+ + Glycerone-phosphate
- ModelSEED: NADH + H+ + Glycerone-phosphate = NAD + Glycerol-3-phosphate
- VMH: Nicotinamide adenine dinucleotide + Glycerol 3-phosphate => h + Nicotinamide adenine dinucleotide - reduced + Dihydroxyacetone phosphate

Names: Glycerol-3-phosphate dehydrogenase (NAD); Glycerol 3 phosphate dehydrogenase NAD; Glycerol 3 phosphate dehydrogenase NAD mitochondrial; Sn-Glycerol-3-phosphate:NAD+ 2-oxidoreductase Glycerophospholipid metabolism; sn-glycerol-3-phosphate:NAD+ 2-oxidoreductase; sn-Glycerol-3-phosphate:NAD+ 2-oxidoreductase; Glycerol-3-phosphate dehydrogenase [NAD+] 1; Glycerophosphate dehydrogenase (NAD); L-alpha-glycerol phosphate dehydrogenase; L-alpha-glycerophosphate dehydrogenase; L-glycerol phosphate dehydrogenase; L-glycerol-3-phosphate dehydrogenase (ambiguous); L-glycerophosphate dehydrogenase (ambiguous); NAD+-L-glycerol-3-phosphate dehydrogenase; NAD+-alpha-glycerophosphate dehydrogenase; NAD+-dependent glycerol phosphate dehydrogenase; NAD+-dependent glycerol-3-phosphate dehydrogenase; NAD+-linked glycerol 3-phosphate dehydrogenase; NAD-dependent glycerol phosphate dehydrogenase; NAD-dependent glycerol-3-phosphate dehydrogenase; NADH-dihydroxyacetone phosphate reductase; R00842; alpha-glycerol phosphate dehydrogenase (NAD+); alpha-glycerophosphate dehydrogenase (NAD+); glycerol 1-phosphate dehydrogenase; glycerol phosphate dehydrogenase (NAD+); glycerol-3-phosphate dehydrogenase (NAD); glycerol-3-phosphate dehydrogenase (NAD+); glycerol-3-phosphatedehydrogenase-NAD; glycerophosphate dehydrogenase (NAD+); hydroglycerophosphate dehydrogenase; 1.1.1.8-RXN.d; glycerol-3-phosphate dehydrogenase (NAD), mitochondrial; G3PD1irm; 1.1.1.8-RXN.e; glycerol-3-phosphate dehydrogenase (NAD(+)); glycerol-3-phosphate dehydrogenase [NAD(P)(+)]; glycerol-3-phosphate dehydrogenase
EC numbers: 1.1.1.8 (glycerol-3-phosphate dehydrogenase (NAD(+))); 1.1.1.94 (glycerol-3-phosphate dehydrogenase [NAD(P)(+)]); 1.1.5.3 (glycerol-3-phosphate dehydrogenase)
Source identifiers: BiGG G3PD1, BiGG G3PD1ir, BiGG G3PD1irm, BiGG r0202, KEGG R00842, MetaCyc 1.1.1.8-RXN, Rhea 11092, SABIO-RK 1183, ModelSEED rxn00611, ModelSEED rxn27460, ModelSEED rxn30381, ModelSEED rxn37873, VMH G3PD1, VMH r0202, VMH r0202m
MetaNetX MNXR99876
